LINC01963 (Homo sapiens): relations recorded in Comparative Toxicogenomics Database
Pathway Commons computed the links between genes from records about chemicals. Many just mean that two genes share a chemical or a treatment in the cited papers.

LINC01963 has its expression controlled by NOG [PMID 27188386].
LINC01963 is affected by 4,4'-sulfonyldiphenol [PMID 31601247]; BKM120 [PMID 36139627]; N,N-diethyl-m-toluamide [PMID 28991164]; aristolochic acid A [PMID 33212167]; dorsomorphin [PMID 27188386]; doxorubicin [PMID 29803840]; fipronil [PMID 28991164]; fulvestrant [PMID 31601247]; methylmercury chloride [PMID 23179753, 27188386]; methylparaben [PMID 31745603]; phenylmercury acetate [PMID 26272509, 27188386]; rotenone [PMID 29955902]; sotorasib [PMID 36139627]; sunitinib [PMID 31533062]; trametinib [PMID 36139627]; valproic acid [PMID 23179753, 26272509, 27188386, 28001369].